Reaction: UDP-N-acetyl-beta-L-fucosamine = UDP-N-acetyl-beta-L-pneumosamine
Not balanced or not checked.
Compounds:
- UDP-N-acetyl-beta-L-fucosamine (MNXM1094404; biggM:udpacblfuc)
- UDP-N-acetyl-beta-L-pneumosamine (MNXM1094410; biggM:udpacpnma)

The same reaction in each source database:
- BiGG: UDP-N-acetyl-beta-L-fucosamine = UDP-N-acetyl-beta-L-pneumosamine

Names: UDP-2-acetamido-2,6-dideoxy-beta-L-talose 2-epimerase

Source identifiers: BiGG UDPTALE
MetaNetX MNXR163205
